LPS lipid A biosynthesis in Clostridium botulinum (strain Okra / Type B1)

Class: Bacterial outer membrane biogenesis

Member: Bifunctional protein GlmU, gene glmU (CLD_0938), UniProt B1IH02, EC 2.7.7.23, 2.3.1.157
  alpha-D-glucosamine 1-phosphate + acetyl-CoA = N-acetyl-alpha-D-glucosamine 1-phosphate + CoA + H(+) [RHEA:13725]
  N-acetyl-alpha-D-glucosamine 1-phosphate + UTP + H(+) = UDP-N-acetyl-alpha-D-glucosamine + diphosphate [RHEA:13509]
  Cofactors: Mg(2+)
  Location: Cytoplasm
  Evidence for the pathway: by sequence model
